An enzyme class
Reactions measured:
- ATP + Adenosine <-> ADP + AMP
- ATP + Deoxyadenosine <-> ADP + dAMP
- ATP + Deoxyguanosine <-> ADP + dGMP
- ATP + 2'-Deoxycytidine <-> ADP + dCMP
- ATP + Vidarabine <-> ADP + 9-beta-D-Arabinofuranosyladenine 5'-monophosphate
- ATP + 2-Methyladenosine <-> ADP + 2-Methyl-AMP

EC 2.7.1.20, adenosine kinase (SABIO-RK enzyme)
Other names: ATP:adenosine 5'-phosphotransferase; adenosine kinase (phosphorylating)
Class: Transferases > Transferring phosphorous-containing groups > Phosphotransferases with an alcohol group as acceptor